A lipid-related gene of Macaca mulatta (LIPID MAPS Proteome Database).

Summary: member of homeobox PEPP subfamily, preferentially expressed in reproductive tissues; human homolog specifically expressed in testis [RGD, Feb 2006]

This is Plekha5, pleckstrin homology domain containing, family A member 5 (Macaca mulatta).